15d-PGJ2 regulates adipocyte differentiation and osteoblast differentiation via a PPARGamma-dependent pathway
15-Deoxy-Δ12,14-prostaglandin J2 as a potential regulator of bone metabolism via PPARγ-dependent and independent pathways: a review. Zhencheng Xiong, et al. Drug Des Devel Ther. 2019;13:1879-1888. PMC6549764, F3

15d-PGJ2 regulates adipocyte differentiation and osteoblast differentiation via a PPARγ-dependent pathway. MSCs have the potential to differentiate towards adipocytes and osteoblasts, through multiple factors and extracellular signaling pathways. Adipogenesis occurs under the strict regulation of multiple transcription factors, including PPARγ and C/EBPs, and osteoblastogenesis occurs under the regulation of Runx2, Osterix, and Wnt/β-catenin. Activation of PPARγ by 15d-PGJ2 and other synthetic ligands can promote adipogenesis but suppress osteoblastogenesis, resulting in the inhibition of bone formation.Abbreviations: MSCs, mesenchymal stem cells; C/EBPs, CCAAT/enhancer binding proteins; Runx2, runt-related transcription factor 2.

Possible Homo sapiens genes, matched automatically to the figure's text: MSC, RUNX2, CTNNB1
